EC 3.4.24.80: membrane-type matrix metalloproteinase-1 (BRENDA) (part 4 of 11)
Reaction: endopeptidase activity. Activates progelatinase A by cleavage of the propeptide at Asn37-/-Leu. Other bonds hydrolysed include Gly35-/-Ile in the propeptide of collagenase 3, and Asn341-/-Phe, Asp441-/-Leu and Gln354-/-Thr in the aggrecan interglobular domain

Inhibitors (-) (continued):
- alpha1-PDX (completely abats MT1-MMP-induced gelatin degradation by A375 cells); Homo sapiens [Mazzone 2004]
- alpha1-PIMT1 (alpha1-proteinase inhibitor-based inhibitor by incorporating the MT1-MMP propeptide sequence into the alpha1-PI reactive-site loop, inhibits proMT1-MMP activation); Homo sapiens [Wu 2007]
- alpha1-PIPDX (alpha1-proteinase inhibitor-based inhibitor with furin consensus cleavage sequence inserted into the reactive-site loop, inhibits proMT1-MMP activation); Homo sapiens [Wu 2007]
- anti-membrane-type 1-MMP antibody (antibodies LEM-1 and LEM-2 inhibit endothelial cell invasion in a dose dependent manner); Bos taurus [Nisato 2005]
- batimastat; Homo sapiens [Gioia 2010]
- BB-94; Homo sapiens [Guo 2012]
- BB94; Homo sapiens [Toth 2005]
- BB94 (0.01 mM, dose dependent); Homo sapiens [Shofuda 2001]
- BB94 (inhibits endothelial cell invasion); Bos taurus [Nisato 2005]
- BB94 (maturation of MT1-MMP normally occurs); Homo sapiens [Mazzone 2004]
- BB94 (reduces the VEGF mRNA levels in MT clones but does not affect the basal VEGF mRNA levels in control clones); Homo sapiens [Sounni 2004]
- BB94 (supresses migration of HT1080 cells on type I collagen to 69%); Homo sapiens [Takino 2004]
- bone marrow stromal cell antigen 2 (best-2, interaction with MT1-MMP via the cytoplasmic tails of both. Bst-2 inhibits the release of virus from infectious cells and this inhibition can be reversed by MT1-MMP. Bst-2 tetherin activity is blocked by MT1-MMP); Homo sapiens [Fan 2016]
- CGS-27023A; Homo sapiens [Cuffaro 2019]
- CRM197; Homo sapiens [Koshikawa 2011]
- CT1399 (inhibits endothelial cell invasion); Bos taurus [Nisato 2005]
- CT1847 (inhibits endothelial cell invasion); Bos taurus [Nisato 2005]
- decanoyl-Arg-Val-Lys-Arg-chloromethylketone (furin inhibitor repressing activation of MMP-2); Homo sapiens [Rozanov 2005]
- DX-2400; Homo sapiens [Majkowska 2017]
- DX-2400 (enzyme activity is inhibited with 65.8 nM or 658 nM of the enzyme function-blocking antibody DX-2400); Mus musculus [Gaublomme 2014]
- DX-2400 (represents a highly selective fully MMP-14 inhibitory antibody discovered using phage display technology. DX-2400 blocks proMMP-2 processing on tumor and endothelial cells, inhibits angiogenesis and slows tumor progression and formation of metastatic lesions in xenograft models); Homo sapiens, Macaca fascicularis, Mus musculus, Rattus norvegicus [Devy 2009]
- DX2400 (human monoclonal antibody); Rattus norvegicus [Nishihara 2015]
- E-64 (0.01 mM); Homo sapiens [Lee 2006]
- EDTA (10 mM, non-specific inhibitor); Sus scrofa [Alvarado 2008]
- epigallocatechin-3-gallate; Rattus norvegicus [Schram 2008]
- furin (concanavalin A-induced pro-matrix metalloproteinase 2 activation is inhibited in human uterine cervical fibroblasts, but not in rabbit dermal fibroblasts); Homo sapiens, Oryctolagus cuniculus [Sato 1999]
- furin (inhibits MT1-MMP partitioning at the plasma membrane); Homo sapiens [Mazzone 2004]
- genistein (markedly suppresses the VEGF mRNA induction in MT clones without affecting the VEGF expression in control clones); Homo sapiens [Sounni 2004]
- GM6001; Homo sapiens, Mus musculus [Lee 2007, Shields 2011, Gaublomme 2014, Majkowska 2017]
- GM6001 (0.025 mM); Homo sapiens [Lee 2006]
- GM6001 (0.1 mM); Homo sapiens [Itoh 2006b]
- GM6001 (a broad-spectrum metalloproteinase inhibitor); Homo sapiens, Mus musculus [Sounni 2010]
- GM6001 (blocks MT1-MMP autolytic processing); Homo sapiens [Munshi 2004]
- GM6001 (blocks conversion of active 50 kDa wild type MT1-MMP to a 37 kDa species, inhibits autolysis of both wild type and CHO-4 MT1-MMP in a dose-dependent manner and with a similar inhibitory profile); Homo sapiens [Wu 2004]
- GM6001 (broad-spectrum matrix metalloproteinase inhibitor, strong inhibition); Homo sapiens [Hawinkels 2010]
- GM6001 (fully blocks proteolysis of PA83 by MT1-MMP, inhibits MT1-MMP-dependent activation of proMMP-2); Homo sapiens [Rozanov 2005]
- GM6001 (hydroxamate inhibitor, 0.001 mM, converts protease into a cell surface receptor for receptor of complement component 1q and promotes co-precipitation of the enzyme with the soluble receptor protein); Homo sapiens [Rozanov 2002]
- GM6001 (pan-metalloprotease inhibitor inhibits degradation of apolipoprotein E); Homo sapiens [Park 2008]
- hemopexin (soluble hemopexin domain inhibits collagenolysis by preventing dimerization); Homo sapiens [Itoh 2006b]
- herbimycin-A (strongly inhibits up-regulation effect of VEGF-A by MT1-MMP); Homo sapiens [Sounni 2004]
- ilomastat; Homo sapiens [Currie 2007]
- ilomastat (inhibits processing to the mature form of the enzyme); Homo sapiens [Rozanov 2001]
- marimastat (inhibits production of 18 kDa fragment during autocatalytic processing); Homo sapiens [Toth 2002]
- marimastat (strong inhibition); Homo sapiens [Hawinkels 2010]
- MT1-MMP siRNA (collagen degrading activity is completely lost when MT1-MMP expressing cells are transfected with 100 nM MT1-MMP siRNA); Homo sapiens [Lee 2006]
- N,N'-bis(4-[[(3R)-3-[(biphenyl-4-ylsulfonyl)amino]-4-(hydroxyamino)-4-oxobutyl]amino]-4-oxobutyl)benzene-1,3-dicarboxamide; Homo sapiens [Cuffaro 2019]
- N,N'-bis[(3R)-3-[(biphenyl-4-ylsulfonyl)amino]-4-(hydroxyamino)-4-oxobutyl]benzene-1,3-dicarboxamide; Homo sapiens [Cuffaro 2019]
- N,N'-bis[4-[(2-[[(2R)-4-(1,3-dioxo-1,3-dihydro-2H-isoindol-2-yl)-1-(hydroxyamino)-1-oxobutan-2-yl][(4'-methoxybiphenyl-4-yl)sulfonyl]amino]ethyl)amino]-4-oxobutyl]benzene-1,3-dicarboxamide; Homo sapiens [Cuffaro 2019]
- N-(2-[[(2R)-4-(1,3-dioxo-1,3-dihydro-2H-isoindol-2-yl)-1-(hydroxyamino)-1-oxobutan-2-yl][(4'-methoxybiphenyl-4-yl)sulfonyl]amino]ethyl)-N'-(2-[[4-(1,3-dioxo-1,3-dihydro-2H-isoindol-2-yl)-1-(hydroxyamino)-1-oxobutan-2-yl][(4'-methoxybiphenyl-4-yl)sulfonyl] (modelling ofcompound 6 binding to dimeric MT1-MMP (catalytic domains)); Homo sapiens [Cuffaro 2019]
- N-hydroxy-4-([4-[4-(2-hydroxyphenyl)piperidin-1-yl]phenyl]sulfonyl)tetrahydro-2H-pyran-4-carboxamide; Rattus norvegicus [Kolodziej 2010]
- N-hydroxy-4-([4-[4-(2-methoxyphenyl)piperidin-1-yl]phenyl]sulfonyl)tetrahydro-2H-pyran-4-carboxamide; Rattus norvegicus [Kolodziej 2010]
- N-hydroxy-4-([4-[4-(2-methylphenyl)piperazin-1-yl]phenyl]sulfonyl)tetrahydro-2H-pyran-4-carboxamide; Rattus norvegicus [Kolodziej 2010]
- N-hydroxy-4-([4-[4-(3-methoxyphenyl)piperazin-1-yl]phenyl]sulfonyl)tetrahydro-2H-pyran-4-carboxamide; Rattus norvegicus [Kolodziej 2010]
- N-hydroxy-4-([4-[4-(4-methoxy-2-methylphenyl)piperidin-1-yl]phenyl]sulfonyl)tetrahydro-2H-pyran-4-carboxamide; Rattus norvegicus [Kolodziej 2010]
- N-hydroxy-4-([4-[4-(4-methoxyphenyl)piperazin-1-yl]phenyl]sulfonyl)tetrahydro-2H-pyran-4-carboxamide; Rattus norvegicus [Kolodziej 2010]
- N-hydroxy-4-([4-[4-(4-methylphenyl)piperazin-1-yl]phenyl]sulfonyl)tetrahydro-2H-pyran-4-carboxamide; Rattus norvegicus [Kolodziej 2010]
- N-hydroxy-4-[[4-(4-phenylpiperazin-1-yl)phenyl]sulfonyl]tetrahydro-2H-pyran-4-carboxamide; Rattus norvegicus [Kolodziej 2010]
- N-hydroxy-4-[[4-(4-phenylpiperidin-1-yl)phenyl]sulfonyl]tetrahydro-2H-pyran-4-carboxamide; Rattus norvegicus [Kolodziej 2010]
- N-TIMP-2; Homo sapiens [Decaneto 2015]
- N-TIMP-3; Homo sapiens [Decaneto 2015]
- N4-hydroxyamino-2-isobutyl-3-(thienylthiomethyl) succinyl]-L-phenylalamine-methylamide; Homo sapiens [Arroyo 2007, Barbolina 2008]
- PD98059 (inhibits MMP-2 processing in HT1080 cells); Homo sapiens [Takino 2004]
- Rac1 (inhibits both enzyme activity and dimerization); Homo sapiens [Itoh 2001]
- Rac1(N17Rac) (coexpression wit MT1-MMP cDNAs leads to complete inhibition of migration); Homo sapiens [Cao 2004]
- RECK (membrane anchor type proteinase inhibitor); Homo sapiens [Seiki 2003]
- reversion-inducing cysteine rich protein; Homo sapiens [Itoh 2006a]
- reversion-inducing-cysteine-rich protein; Homo sapiens [Arroyo 2007, Barbolina 2008]
- RO28-2653 (reduces the VEGF mRNA levels in MT clones but does not affect the basal VEGF mRNA levels in control clones); Homo sapiens [Sounni 2004]
- sialidase A; Homo sapiens [Wu 2007]
- TAPI-1 (inhibits the shedding of the MT1-MMP 18 kDa form); Homo sapiens [Toth 2005]
- testican 1; Homo sapiens [Itoh 2006a]
- testican 3; Homo sapiens [Itoh 2006a]
- testican 3 (including its variant N-Tes); Homo sapiens [Seiki 2003]
- THP-1; Homo sapiens [Pahwa 2019]
- TIMP; Homo sapiens [Crispi 2009]
- TIMP 4; Homo sapiens [Crispi 2009]
- TIMP-1 (TIMP-1 from brain is upregulated in in the infarcted tissue compared to healthy control areas, overview); Homo sapiens [Cuadrado 2009]
- TIMP-1 mutant forms (TIMP-1(T98L), TIMP-1(V4A), TIMP-1(P6V), TIMP-1(V4S), TIMP-1(P6S), TIMP-1(M66I), TIMP-1(P6A), TIMP-1(M66V), TIMP-1(M66A), TIMP-1(T2S), TIMP-1(M66L), TIMP-1(M66G), TIMP-1(V69L), TIMP-1(M66K), TIMP-1(V4A/P6V/T98L). TIMP-1 is inactive against MT1-MMP. TIMP-1 can be transformed into an active inhibitor against MT1-MMP by the mutation T98L. The resultant mutant displays inhibitory characteristics of a slow, tight binding inhibitor. The potency of the mutant can be further enhanced by the introduction of the mutations V4A and P6V); Homo sapiens [Lee 2003]
- TIMP-2; Homo sapiens, Rattus norvegicus [Seiki 2003, Shofuda 2001, Arroyo 2007, Itoh 2006a, Egawa 2006, Lee 2006, Barbolina 2008, Chiu 2009, Majkowska 2017]
- TIMP-2 (0.0001 mM); Mus musculus [Basile 2007]
- TIMP-2 (0.0002 mM, dose dependent); Rattus norvegicus [Shofuda 2001]
- TIMP-2 (0.0005 mM); Homo sapiens [Itoh 2006b]
- TIMP-2 (10 nM); Homo sapiens [Cao 2008]
- TIMP-2 (blocks up-regulation of VEGF-A by MT1-MMP); Homo sapiens [Sounni 2004]
- TIMP-2 (highly produced in brain microvessels); Homo sapiens [Cuadrado 2009]
- TIMP-2 (inhibitory interaction with the catalytically competent MT1-MMP active site, prevents autolytic processing); Homo sapiens [Munshi 2004]
- TIMP-2 (inhibits degradation of apolipoprotein E); Homo sapiens [Park 2008]
- TIMP-2 (inhibits endothelial cell invasion); Bos taurus [Nisato 2005]
- TIMP-2 (inhibits production of 18 kDa fragment during autocatalytic processing); Homo sapiens [Toth 2002]
- TIMP-2 (natural inhibitor of MT1-MMP); Homo sapiens [Koshikawa 2011]
- TIMP-2 (potent inhibitor); Homo sapiens [Langlois 2007]
- TIMP-2 (rapid binding to catalytic site of enzyme); Homo sapiens [Will 1996]
- TIMP-2 (specificity of inhibitor binding of MT1-MMP, shedding of MT1-MMP ectodomain alters the balance of TIMP-2 between the cell surface and the pericellular space); Homo sapiens [Toth 2005]
- TIMP-2 (supresses migration of HT1080 cells on type I collagen to 62%); Homo sapiens [Takino 2004]
- TIMP-2 (tissue inhibitor of metalloproteinases); Homo sapiens [Rozanov 2002]
- TIMP-2 (totally abolishes substrate degradation); Homo sapiens [Cao 2004]
- TIMP-2 (under in vivo conditions primary inhibitor of MT1-MMP, increases endocytosis of wild type MT1-MMP); Homo sapiens [Wu 2004]
- TIMP-3; Homo sapiens [Arroyo 2007, Itoh 2006a, Barbolina 2008]
- TIMP-3 (during ischemia, loss of inhibitory control leading to increased MT1-MMP activity); Sus scrofa [Deschamps 2005]
- TIMP-3 (inhibits endothelial cell invasion); Bos taurus [Nisato 2005]
- TIMP-3 (potent inhibitor); Homo sapiens [Langlois 2007]
- TIMP-3 (rapid binding to catalytic site of enzyme); Homo sapiens [Will 1996]
- TIMP-3 (tissue inhibitor of metalloproteinases); Homo sapiens [Seiki 2003]
- TIMP-4; Homo sapiens [Itoh 2006a]
- TIMP-4 (during ischemia, loss of inhibitory control leading to increased MT1-MMP activity); Sus scrofa [Deschamps 2005]
- TIMP-4 (inhibits production of 18 kDa fragment during autocatalytic processing); Homo sapiens [Toth 2002]
- TIMP-4 (tissue inhibitor of metalloproteinases); Homo sapiens [Seiki 2003]
- tissue inhibitor of matrix metalloproteinase-1 (i.e. TIMP-1, recombinant, human); Mus musculus [Zhang 2006]
- tissue inhibitor of matrix metalloproteinases-1 (weak inhibitor); Homo sapiens [Sithu 2007]
- tissue inhibitor of matrix metalloproteinases-2 (effective inhibitor); Homo sapiens [Sithu 2007]
- tissue inhibitor of matrix metalloproteinases-3 (effective inhibitor); Homo sapiens [Sithu 2007]
- tissue inhibitor of metalloproteinase 2; Homo sapiens [Woskowicz 2013, Birukawa 2014]
- Tissue inhibitor of metalloproteinase-1 (TIMP-1); Rattus norvegicus [Schram 2008]
- Tissue inhibitor of metalloproteinase-2; Homo sapiens [Kudo 2007]
- tissue inhibitor of metalloproteinases-2; Homo sapiens, Rattus norvegicus [Lee 2007, Nishihara 2015]
- tissue inhibitor of MMP-2 (MMP-2 activation involves tissue inhibitor of MMP-2, i.e. TIMP-2, as a bridging molecule between MT1-MMP and pro-MMP-2. Thus, net activity of MT1-MMP and MMP-2 is regulated in a complex manner depending on TIMP-2 concentration. MT1-MMP auto-degradation is suppressed in the presence of TIMP-2, and MT1-MMP/TIMP-2 complex accumulates on cell surface. MT1-MMP cannot cleave other direct substrates at the TIMP-2 level that induces efficient pro-MMP-2 processing); Homo sapiens, Mus musculus [Sato 2010]
- tissue inhibitor of MMP-3 (i.e. TIMP-3); Homo sapiens [Sato 2010]
- tissue inhibitor of MMP-4 (i.e. TIMP-4); Homo sapiens [Sato 2010]

Ki:
- between 0.000049 mM and 0.012 mM, significant decrease in inhibition potency with a homophenylalanine side chain compared with leucine, P1' substituent is interacting at the S1' pocket; Homo sapiens [Hurst 2005]
- values generally lower for cdMT1-MMP when compared with those for deltaTM-MT1-MMP; Homo sapiens [Hurst 2004]
- 0.00000005 mM for TIMP-2 (Tyr112-Gly288 fragment); Homo sapiens [Toth 2002]
- 0.00000006 mM for TIMP-2 (Tyr112-Gly288 fragment); Homo sapiens [Toth 2002]
- 0.0000002 mM for DX-2400; Rattus norvegicus [Devy 2009]
- 0.0000003 mM for DX-2400; Mus musculus [Devy 2009]
- 0.0000008 mM for DX-2400; Homo sapiens [Devy 2009]
- 0.000004 mM for DX-2400; Macaca fascicularis [Devy 2009]
- 0.0000111 mM for TIMP-1(T98L) (27°C); Homo sapiens [Lee 2003]
- 0.000066 mM for TIMP-1(V4A) (27°C); Homo sapiens [Lee 2003]
- 0.000078 mM for TIMP-1(P6V) (27°C); Homo sapiens [Lee 2003]
- 0.000081 mM for TIMP-1(V4S) (27°C); Homo sapiens [Lee 2003]
- 0.000095 mM for TIMP-1(P6S) (27°C); Homo sapiens [Lee 2003]
- 0.000146 mM for TIMP-1(M66I) (27°C); Homo sapiens [Lee 2003]
- 0.000165 mM for TIMP-1(P6A) (27°C); Homo sapiens [Lee 2003]
- 0.000183 mM for TIMP-1(M66V) (27°C); Homo sapiens [Lee 2003]
- 0.000199 mM for TIMP-1(M66A) (27°C); Homo sapiens [Lee 2003]
- 0.00022 mM for TIMP-1(T2S) (27°C); Homo sapiens [Lee 2003]
- 0.000237 mM for TIMP-1(M66L) (27°C); Homo sapiens [Lee 2003]
- 0.000254 mM for TIMP-1(M66G) (27°C); Homo sapiens [Lee 2003]
- 0.000259 mM for TIMP-1(V69L) (27°C); Homo sapiens [Lee 2003]
- 0.000462 mM for TIMP-1(M66K) (27°C); Homo sapiens [Lee 2003]
- 0.001-0.01 mM for GM6001 (partial blockade of autolysis of both wild type and CHO-4 mutant MT1-MMP); Homo sapiens [Wu 2004]
- 0.1 mM for GM6001 (complete blockade of autolysis of both wild type and CHO-4 mutant MT1-MMP); Homo sapiens [Wu 2004]

IC50:
- 0.0000039 mM for (2R)-4-(1,3-dioxo-1,3-dihydro-2H-isoindol-2-yl)-N-hydroxy-2-[[(4'-methoxybiphenyl-4-yl)sulfonyl](propan-2-yloxy)amino]butanamide (pH 7.5, 37°C); Homo sapiens [Cuffaro 2019]
- 0.000007 mM for N,N'-bis[4-[(2-[[(2R)-4-(1,3-dioxo-1,3-dihydro-2H-isoindol-2-yl)-1-(hydroxyamino)-1-oxobutan-2-yl][(4'-methoxybiphenyl-4-yl)sulfonyl]amino]ethyl)amino]-4-oxobutyl]benzene-1,3-dicarboxamide (pH 7.5, 37°C); Homo sapiens [Cuffaro 2019]
- 0.000014 mM for N-(2-[[(2R)-4-(1,3-dioxo-1,3-dihydro-2H-isoindol-2-yl)-1-(hydroxyamino)-1-oxobutan-2-yl][(4'-methoxybiphenyl-4-yl)sulfonyl]amino]ethyl)-N'-(2-[[4-(1,3-dioxo-1,3-dihydro-2H-isoindol-2-yl)-1-(hydroxyamino)-1-oxobutan-2-yl][(4'-methoxybiphenyl-4-yl)sulfonyl] (pH 7.5, 37°C); Homo sapiens [Cuffaro 2019]
- 0.000023 mM for CGS-27023A (pH 7.5, 37°C); Homo sapiens [Cuffaro 2019]
- 0.000034 mM for (2R)-4-(acetylamino)-2-[(biphenyl-4-ylsulfonyl)amino]-N-hydroxybutanamide (pH 7.5, 37°C); Homo sapiens [Cuffaro 2019]
- 0.000041 mM for N,N'-bis(4-[[(3R)-3-[(biphenyl-4-ylsulfonyl)amino]-4-(hydroxyamino)-4-oxobutyl]amino]-4-oxobutyl)benzene-1,3-dicarboxamide (pH 7.5, 37°C); Homo sapiens [Cuffaro 2019]
- 0.00008 mM for N,N'-bis[(3R)-3-[(biphenyl-4-ylsulfonyl)amino]-4-(hydroxyamino)-4-oxobutyl]benzene-1,3-dicarboxamide (pH 7.5, 37°C); Homo sapiens [Cuffaro 2019]
- 0.00286 mM for N-hydroxy-4-([4-[4-(3-methoxyphenyl)piperazin-1-yl]phenyl]sulfonyl)tetrahydro-2H-pyran-4-carboxamide (pH not specified in the publication, temperature not speficied in the publication); Rattus norvegicus [Kolodziej 2010]
- 0.00822 mM for N-hydroxy-4-([4-[4-(4-methylphenyl)piperazin-1-yl]phenyl]sulfonyl)tetrahydro-2H-pyran-4-carboxamide (pH not specified in the publication, temperature not speficied in the publication); Rattus norvegicus [Kolodziej 2010]
- 0.01 mM for 1-cyclopropyl-N-hydroxy-4-[(4-[4-[4-(trifluoromethyl)phenyl]piperazin-1-yl]phenyl)sulfonyl]piperidine-4-carboxamide (pH not specified in the publication, temperature not speficied in the publication); Rattus norvegicus [Kolodziej 2010]
- 0.01 mM for 4-([4-[4-(2-chlorophenyl)piperazin-1-yl]phenyl]sulfonyl)-N-hydroxytetrahydro-2H-pyran-4-carboxamide (pH not specified in the publication, temperature not speficied in the publication); Rattus norvegicus [Kolodziej 2010]
- 0.01 mM for 4-([4-[4-(2-fluorophenyl)piperazin-1-yl]phenyl]sulfonyl)-N-hydroxytetrahydro-2H-pyran-4-carboxamide (pH not specified in the publication, temperature not speficied in the publication); Rattus norvegicus [Kolodziej 2010]
- 0.01 mM for 4-([4-[4-(4-chlorophenyl)piperidin-1-yl]phenyl]sulfonyl)-N-hydroxytetrahydro-2H-pyran-4-carboxamide (pH not specified in the publication, temperature not speficied in the publication); Rattus norvegicus [Kolodziej 2010]
- 0.01 mM for N-hydroxy-4-([4-[4-(2-hydroxyphenyl)piperidin-1-yl]phenyl]sulfonyl)tetrahydro-2H-pyran-4-carboxamide (pH not specified in the publication, temperature not speficied in the publication); Rattus norvegicus [Kolodziej 2010]
- 0.01 mM for N-hydroxy-4-([4-[4-(2-methoxyphenyl)piperidin-1-yl]phenyl]sulfonyl)tetrahydro-2H-pyran-4-carboxamide (pH not specified in the publication, temperature not speficied in the publication); Rattus norvegicus [Kolodziej 2010]
- 0.01 mM for N-hydroxy-4-([4-[4-(2-methylphenyl)piperazin-1-yl]phenyl]sulfonyl)tetrahydro-2H-pyran-4-carboxamide (pH not specified in the publication, temperature not speficied in the publication); Rattus norvegicus [Kolodziej 2010]
- 0.01 mM for N-hydroxy-4-([4-[4-(4-methoxy-2-methylphenyl)piperidin-1-yl]phenyl]sulfonyl)tetrahydro-2H-pyran-4-carboxamide (pH not specified in the publication, temperature not speficied in the publication); Rattus norvegicus [Kolodziej 2010]
- 0.01 mM for N-hydroxy-4-([4-[4-(4-methoxyphenyl)piperazin-1-yl]phenyl]sulfonyl)tetrahydro-2H-pyran-4-carboxamide (pH not specified in the publication, temperature not speficied in the publication); Rattus norvegicus [Kolodziej 2010]
- 0.01 mM for N-hydroxy-4-[[4-(4-phenylpiperazin-1-yl)phenyl]sulfonyl]tetrahydro-2H-pyran-4-carboxamide (pH not specified in the publication, temperature not speficied in the publication); Rattus norvegicus [Kolodziej 2010]
- 0.01 mM for N-hydroxy-4-[[4-(4-phenylpiperidin-1-yl)phenyl]sulfonyl]tetrahydro-2H-pyran-4-carboxamide (pH not specified in the publication, temperature not speficied in the publication); Rattus norvegicus [Kolodziej 2010]

References:
[Rozanov 2001] Rozanov, D.V.; Deryugina, E.I.; Ratnikov, B.I.; Monosov, E.Z.; Marchenko, G.N.; Quigley, J.P.; Strongin, A.Y. Mutation analysis of membrane type-1 matrix metalloproteinase (MT1-MMP). The role of the cytoplasmic tail Cys574, the active site Glu240, and furin cleavage motifs in oligomerization, processing, and self-proteolysis of MT1-MMP expressed in breast carcinoma cells (2001), J. Biol. Chem., 276, 25705-25714.
[Rozanov 2002] Rozanov, D.V.; Ghebrehiwet, B.; Postnova, T.I.; Eichinger, A.; Deryugina, E.I.; Strongin, A.Y. The hemopexin-like C-terminal domain of membrane type 1 matrix metalloproteinase regulates proteolysis of a multifunctional protein, gC1qR (2002), J. Biol. Chem., 277, 9318-9325.
[Sato 1999] Sato, T.; Kondo, T.; Seiki, M.; Ito, A. Cell type-specific involvement of furin in membrane type 1 matrix metalloproteinase-mediated progelatinase A activation (1999), Ann. N. Y. Acad. Sci., 878, 713-715.
[Seiki 2003] Seiki, M. Membrane-type 1 matrix metalloproteinase: a key enzyme for tumor invasion (2003), Cancer Lett., 194, 1-11.
[Shofuda 2001] Shofuda, K.I.; Hasenstab, D.; Kenagy, R.D.; Shofuda, T.; Li, Z.Y.; Lieber, A.; Clowes, A.W. Membrane-type matrix metalloproteinase-1 and -3 activity in primate smooth muscle cells (2001), FASEB J., 15, 2010-2012.
[Toth 2002] Toth, M.; Hernandez-Barrantes, S.; Osenkowski, P.; Bernardo, M.M.; Gervasi, D.C.; Shimura, Y.; Meroueh, O.; Kotra, L.P.; Galvez, B.G.; Arroyo, A.G.; Mobashery, S.; Fridman, R. Complex pattern of membrane type 1 matrix metalloproteinase shedding: regulation by autocatalytic cell surface inactivation of active enzyme (2002), J. Biol. Chem., 277, 26340-26350.
[Will 1996] Will, H.; Atkinson, S.J.; Butler, G.S.; Smith, B.; Murphy, G. The soluble catalytic domain of membrane type 1 matrix metalloproteinase cleaves the propeptide of progelatinase A and initiates autoproteolytic activation. Regulation by TIMP-2 and TIMP-3 (1996), J. Biol. Chem., 271, 17119-17123.
[Lee 2003] Lee, M.H.; Rapti, M.; Murphy, G. Unveiling the surface epitopes that render tissue inhibitor of metalloproteinase-1 inactive against membrane type 1-matrix metalloproteinase (2003), J. Biol. Chem., 278, 40224-40230.
[Hurst 2004] Hurst, D.R.; Schwartz, M.A.; Ghaffari, M.A.; Jin, Y.; Tschesche, H.; Fields, G.B.; Sang, Q.A. Catalytic- and ecto-domains of membrane type 1-matrix metalloproteinase have similar inhibition profiles but distinct endopeptidase activities (2004), Biochem. J., 377, 775-779.
[Toth 2005] Toth, M.; Osenkowski, P.; Hesek, D.; Brown, S.; Meroueh, S.; Sakr, W.; Mobashery, S.; Fridman, R. Cleavage at the stem region releases an active ectodomain of the membrane type 1 matrix metalloproteinase (2005), Biochem. J., 387, 497-506.
[Hurst 2005] Hurst, D.R.; Schwartz, M.A.; Jin, Y.; Ghaffari, M.A.; Kozarekar, P.; Cao, J.; Sang, Q.X. Inhibition of enzyme activity of and cell-mediated substrate cleavage by membrane type 1 matrix metalloproteinase by newly developed mercaptosulphide inhibitors (2005), Biochem. J., 392, 527-536.
[Takino 2004] Takino, T.; Miyamori, H.; Watanabe, Y.; Yoshioka, K.; Seiki, M.; Sato, H. Membrane type 1 matrix metalloproteinase regulates collagen-dependent mitogen-activated protein/extracellular signal-related kinase activation and cell migration (2004), Cancer Res., 64, 1044-1049.
[Nisato 2005] Nisato, R.E.; Hosseini, G.; Sirrenberg, C.; Butler, G.S.; Crabbe, T.; Docherty, A.J.; Wiesner, M.; Murphy, G.; Overall, C.M.; Goodman, S.L.; Pepper, M.S. Dissecting the role of matrix metalloproteinases (MMP) and integrin alpha(v)beta3 in angiogenesis in vitro: absence of hemopexin C domain bioactivity, but membrane-Type 1-MMP and alpha(v)beta3 are critical (2005), Cancer Res., 65, 9377-9387.
[Deschamps 2005] Deschamps, A.M.; Yarbrough, W.M.; Squires, C.E.; Allen, R.A.; McClister, D.M.; Dowdy, K.B.; McLean, J.E.; Mingoia, J.T.; Sample, J.A.; Mukherjee, R.; Spinale, F.G. Trafficking of the membrane type-1 matrix metalloproteinase in ischemia and reperfusion: relation to interstitial membrane type-1 matrix metalloproteinase activity (2005), Circulation, 111, 1166-1174.
[Rozanov 2005] Rozanov, D.V.; Golubkov, V.S.; Strongin, A.Y. Membrane type-1 matrix metalloproteinase (MT1-MMP) protects malignant cells from tumoricidal activity of re-engineered anthrax lethal toxin (2005), Int. J. Biochem. Cell Biol., 37, 142-154.
[Sounni 2004] Sounni, N.E.; Roghi, C.; Chabottaux, V.; Janssen, M.; Munaut, C.; Maquoi, E.; Galvez, B.G.; Gilles, C.; Frankenne, F.; Murphy, G.; Foidart, J.M.; Noel, A. Up-regulation of vascular endothelial growth factor-A by active membrane-type 1 matrix metalloproteinase through activation of Src-tyrosine kinases (2004), J. Biol. Chem., 279, 13564-13574.
[Cao 2004] Cao, J.; Kozarekar, P.; Pavlaki, M.; Chiarelli, C.; Bahou, W.F.; Zucker, S. Distinct roles for the catalytic and hemopexin domains of membrane type 1-matrix metalloproteinase in substrate degradation and cell migration (2004), J. Biol. Chem., 279, 14129-14139.
[Munshi 2004] Munshi, H.G.; Wu, Y.I.; Mukhopadhyay, S.; Ottaviano, A.J.; Sassano, A.; Koblinski, J.E.; Platanias, L.C.; Stack, M.S. Differential regulation of membrane type 1-matrix metalloproteinase activity by ERK 1/2- and p38 MAPK-modulated tissue inhibitor of metalloproteinases 2 expression controls transforming growth factor-beta1-induced pericellular collagenolysis (2004), J. Biol. Chem., 279, 39042-39050.
[Wu 2004] Wu, Y.I.; Munshi, H.G.; Sen, R.; Snipas, S.J.; Salvesen, G.S.; Fridman, R.; Stack, M.S. Glycosylation broadens the substrate profile of membrane type 1 matrix metalloproteinase (2004), J. Biol. Chem., 279, 8278-8289.
[Mazzone 2004] Mazzone, M.; Baldassarre, M.; Beznoussenko, G.; Giacchetti, G.; Cao, J.; Zucker, S.; Luini, A.; Buccione, R. Intracellular processing and activation of membrane type 1 matrix metalloprotease depends on its partitioning into lipid domains (2004), J. Cell Sci., 117, 6275-6287.
[Wu 2007] Wu, Y.I.; Munshi, H.G.; Snipas, S.J.; Salvesen, G.S.; Fridman, R.; Stack, M.S. Activation-coupled membrane-type 1 matrix metalloproteinase membrane trafficking (2007), Biochem. J., 407, 171-177.
[Lee 2007] Lee, H.; Sodek, K.L.; Hwang, Q.; Brown, T.J.; Ringuette, M.; Sodek, J. Phagocytosis of collagen by fibroblasts and invasive cancer cells is mediated by MT1-MMP (2007), Biochem. Soc. Trans., 35, 704-706.
[Kudo 2007] Kudo, T.; Takino, T.; Miyamori, H.; Thompson, E.W.; Sato, H. Substrate choice of membrane-type 1 matrix metalloproteinase is dictated by tissue inhibitor of metalloproteinase-2 levels (2007), Cancer Sci., 98, 563-568.
[Arroyo 2007] Arroyo, A.G.; Genis, L.; Gonzalo, P.; Matias-Roman, S.; Pollan, A.; Galvez, B.G. Matrix metalloproteinases: new routes to the use of MT1-MMP as a therapeutic target in angiogenesis-related disease (2007), Curr. Pharm. Des., 13, 1787-1802.
[Alvarado 2008] Alvarado, J.; del Castillo, J.R.; Thomas, L.E. Modulation of membrane type 1 matrix metalloproteinase by LPS and gamma interferon bound to extracellular matrix in intestinal crypt cells (2008), Cytokine, 41, 155-161.
[Itoh 2006a] Itoh, Y. MT1-MMP: a key regulator of cell migration in tissue (2006), IUBMB Life, 58, 589-596.
[Egawa 2006] Egawa, N.; Koshikawa, N.; Tomari, T.; Nabeshima, K.; Isobe, T.; Seiki, M. Membrane type 1 matrix metalloproteinase (MT1-MMP/MMP-14) cleaves and releases a 22-kDa extracellular matrix metalloproteinase inducer (EMMPRIN) fragment from tumor cells (2006), J. Biol. Chem., 281, 37576-37585.
[Sithu 2007] Sithu, S.D.; English, W.R.; Olson, P.; Krubasik, D.; Baker, A.H.; Murphy, G.; D'Souza, S.E. Membrane-type 1-matrix metalloproteinase regulates intracellular adhesion molecule-1 (ICAM-1)-mediated monocyte transmigration (2007), J. Biol. Chem., 282, 25010-25019.
[Basile 2007] Basile, J.R.; Holmbeck, K.; Bugge, T.H.; Gutkind, J.S. MT1-MMP controls tumor-induced angiogenesis through the release of semaphorin 4D (2007), J. Biol. Chem., 282, 6899-6905.
[Currie 2007] Currie, J.C.; Fortier, S.; Sina, A.; Galipeau, J.; Cao, J.; Annabi, B. MT1-MMP down-regulates the glucose 6-phosphate transporter expression in marrow stromal cells: a molecular link between pro-MMP-2 activation, chemotaxis, and cell survival (2007), J. Biol. Chem., 282, 8142-8149.
[Cao 2008] Cao, J.; Chiarelli, C.; Richman, O.; Zarrabi, K.; Kozarekar, P.; Zucker, S. Membrane type 1 matrix metalloproteinase induces epithelial-to-mesenchymal transition in prostate cancer (2008), J. Biol. Chem., 283, 6232-6240.
[Lee 2006] Lee, H.; Overall, C.M.; McCulloch, C.A.; Sodek, J. A critical role for the membrane-type 1 matrix metalloproteinase in collagen phagocytosis (2006), Mol. Biol. Cell, 17, 4812-4826.
[Itoh 2006b] Itoh, Y.; Ito, N.; Nagase, H.; Evans, R.D.; Bird, S.A.; Seiki, M. Cell surface collagenolysis requires homodimerization of the membrane-bound collagenase MT1-MMP (2006), Mol. Biol. Cell, 17, 5390-5399.
[Langlois 2007] Langlois, S.; Nyalendo, C.; Di Tomasso, G.; Labrecque, L.; Roghi, C.; Murphy, G.; Gingras, D.; Beliveau, R. Membrane-type 1 matrix metalloproteinase stimulates cell migration through epidermal growth factor receptor transactivation (2007), Mol. Cancer Res., 5, 569-583.
[Barbolina 2008] Barbolina, M.V.; Stack, M.S. Membrane type 1-matrix metalloproteinase: substrate diversity in pericellular proteolysis (2008), Semin. Cell Dev. Biol., 19, 24-33.
[Zhang 2006] Zhang, W.; Matrisian, L.M.; Holmbeck, K.; Vick, C.C.; Rosenthal, E.L. Fibroblast-derived MT1-MMP promotes tumor progression in vitro and in vivo (2006), BMC Cancer, 6, 52.
[Schram 2008] Schram, K.; Wong, M.M.; Palanivel, R.; No, E.K.; Dixon, I.M.; Sweeney, G. Increased expression and cell surface localization of MT1-MMP plays a role in stimulation of MMP-2 activity by leptin in neonatal rat cardiac myofibroblasts (2008), J. Mol. Cell. Cardiol., 44, 874-881.
[Devy 2009] Devy, L.; Huang, L.; Naa, L.; Yanamandra, N.; Pieters, H.; Frans, N.; Chang, E.; Tao, Q.; Vanhove, M.; Lejeune, A.; van Gool, R.; Sexton, D.J.; Kuang, G.; Rank, D.; Hogan, S.; Pazmany, C.; Ma, Y.L.; Schoonbroodt, S.; Nixon, A.E.; Ladner, R.C.; Hoet, R.; Henderikx, P.; Tenhoor, C.; Rabbani, S.A.; Valentino, M. Selective inhibition of matrix metalloproteinase-14 blocks tumor growth, invasion, and angiogenesis (2009), Cancer Res., 69, 1517-1526.
[Park 2008] Park, J.H.; Park, S.M.; Park, S.H.; Cho, K.H.; Lee, S.T. Cleavage and functional loss of human apolipoprotein E by digestion of matrix metalloproteinase-14 (2008), Proteomics, 8, 2926-2935.
[Kolodziej 2010] Kolodziej, S.A.; Hockerman, S.L.; Boehm, T.L.; Carroll, J.N.; DeCrescenzo, G.A.; McDonald, J.J.; Mischke, D.A.; Munie, G.E.; Fletcher, T.R.; Rico, J.G.; Stehle, N.W.; Swearingen, C.; Becker, D.P. Orally bioavailable dual MMP-1/MMP-14 sparing, MMP-13 selective alpha-sulfone hydroxamates (2010), Bioorg. Med. Chem. Lett., 20, 3557-3560.
[Sato 2010] Sato, H.; Takino, T. Coordinate action of membrane-type matrix metalloproteinase -1 (MT1-MMP) and MMP-2 enhances pericellular proteolysis and invasion (2010), Cancer Sci., 101, 843-847.
[Sounni 2010] Sounni, N.E.; Dehne, K.; van Kempen, L.; Egeblad, M.; Affara, N.I.; Cuevas, I.; Wiesen, J.; Junankar, S.; Korets, L.; Lee, J.; Shen, J.; Morrison, C.J.; Overall, C.M.; Krane, S.M.; Werb, Z.; Boudreau, N.; Coussens, L.M. Stromal regulation of vessel stability by MMP14 and TGFbeta (2010), Dis. Model. Mech., 3, 317-332.
[Chiu 2009] Chiu, H.C.; Lu, Y.T.; Chin, Y.T.; Tu, H.P.; Chiang, C.Y.; Gau, C.H.; Nieh, S.; Fu, E. Cyclosporine A inhibits the expression of membrane type-I matrix metalloproteinase in gingiva (2009), J. Periodontal Res., 44, 338-347.
[Cuadrado 2009] Cuadrado, E.; Rosell, A.; Penalba, A.; Slevin, M.; Alvarez-Sabin, J.; Ortega-Aznar, A.; Montaner, J. Vascular MMP-9/TIMP-2 and neuronal MMP-10 up-regulation in human brain after stroke: a combined laser microdissection and protein array study (2009), J. Proteome Res., 8, 3191-3197.
[Crispi 2009] Crispi, S.; Calogero, R.A.; Santini, M.; Mellone, P.; Vincenzi, B.; Citro, G.; Vicidomini, G.; Fasano, S.; Meccariello, R.; Cobellis, G.; Menegozzo, S.; Pierantoni, R.; Facciolo, F.; Baldi, A.; Menegozzo, M. Global gene expression profiling of human pleural mesotheliomas: identification of matrix metalloproteinase 14 (MMP-14) as potential tumour target (2009), PLoS ONE, 4, e7016.
[Itoh 2001] Itoh, Y.; Takamura, A.; Ito, N.; Maru, Y.; Sato, H.; Suenaga, N.; Aoki, T.; Seiki, M. Homophilic complex formation of MT1-MMP facilitates proMMP-2 activation on the cell surface and promotes tumor cell invasion (2001), EMBO J., 20, 4782-4793.
[Gioia 2010] Gioia, M.; Fasciglione, G.F.; Monaco, S.; Iundusi, R.; Sbardella, D.; Marini, S.; Tarantino, U.; Coletta, M. pH dependence of the enzymatic processing of collagen I by MMP-1 (fibroblast collagenase), MMP-2 (gelatinase A), and MMP-14 ectodomain (2010), J. Biol. Inorg. Chem., 15, 1219-1232.
[Hawinkels 2010] Hawinkels, L.J.; Kuiper, P.; Wiercinska, E.; Verspaget, H.W.; Liu, Z.; Pardali, E.; Sier, C.F.; ten Dijke, P. Matrix metalloproteinase-14 (MT1-MMP)-mediated endoglin shedding inhibits tumor angiogenesis (2010), Cancer Res., 70, 4141-4150.
[Koshikawa 2011] Koshikawa, N.; Mizushima, H.; Minegishi, T.; Eguchi, F.; Yotsumoto, F.; Nabeshima, K.; Miyamoto, S.; Mekada, E.; Seiki, M. Proteolytic activation of heparin-binding EGF-like growth factor by membrane-type matrix metalloproteinase-1 in ovarian carcinoma cells (2011), Cancer Sci., 102, 111-116.
[Shields 2011] Shields, M.A.; Dangi-Garimella, S.; Krantz, S.B.; Bentrem, D.J.; Munshi, H.G. Pancreatic cancer cells respond to type I collagen by inducing Snail expression to promote membrane type 1 matrix metalloproteinase-dependent collagen invasion (2011), J. Biol. Chem., 286, 10495-10504.
[Guo 2012] Guo, L.; Takino, T.; Endo, Y.; Domoto, T.; Sato, H. Shedding of kidney injury molecule-1 by membrane-type 1 matrix metalloproteinase (2012), J. Biochem., 152, 425-432.
[Woskowicz 2013] Woskowicz, A.M.; Weaver, S.A.; Shitomi, Y.; Ito, N.; Itoh, Y. MT-LOOP-dependent localization of membrane type I matrix metalloproteinase (MT1-MMP) to the cell adhesion complexes promotes cancer cell invasion (2013), J. Biol. Chem., 288, 35126-35137.
[Birukawa 2014] Birukawa, N.; Murase, K.; Sato, Y.; Kosaka, A.; Yoneda, A.; Nishita, H.; Fujita, R.; Nishimura, M.; Ninomiya, T.; Kajiwara, K.; Miyazaki, M.; Nakashima, Y.; Ota, S.; Murakami, Y.; Tanaka, Y.; Minomi, K.; Tamura, Y.; Niitsu, Y. Activated hepatic stellate cells are dependent on self-collagen, cleaved by membrane type 1 matrix metalloproteinase for their growth (2014), J. Biol. Chem., 289, 20209-20221.
[Nishihara 2015] Nishihara, T.; Remacle, A.; Angert, M.; Shubayev, I.; Shiryaev, S.; Liu, H.; Dolkas, J.; Chernov, A.; Strongin, A.; Shubayev, V. Matrix metalloproteinase-14 both sheds cell surface neuronal glial antigen 2 (NG2) proteoglycan on macrophages and governs the response to peripheral nerve injury (2015), J. Biol. Chem., 290, 3693-3707.
[Gaublomme 2014] Gaublomme, D.; Buyens, T.; De Groef, L.; Stakenborg, M.; Janssens, E.; Ingvarsen, S.; Porse, A.; Behrendt, N.; Moons, L. Matrix metalloproteinase 2 and membrane type 1 matrix metalloproteinase co-regulate axonal outgrowth of mouse retinal ganglion cells (2014), J. Neurochem., 129, 966-979.
[Cuffaro 2019] Cuffaro, D.; Nuti, E.; Gifford, V.; Ito, N.; Camodeca, C.; Tuccinardi, T.; Nencetti, S.; Orlandini, E.; Itoh, Y.; Rossello, A. Design, synthesis and biological evaluation of bifunctional inhibitors of membrane type 1 matrix metalloproteinase (MT1-MMP) (2019), Bioorg. Med. Chem., 27, 196-207 .
[Decaneto 2015] Decaneto, E.; Suladze, S.; Rosin, C.; Havenith, M.; Lubitz, W.; Winter, R. Pressure and temperature effects on the activity and structure of the catalytic domain of human MT1-MMP (2015), Biophys. J., 109, 2371-2381 .
[Pahwa 2019] Pahwa, S.; Bhowmick, M.; Amar, S.; Cao, J.; Strongin, A.Y.; Fridman, R.; Weiss, S.J.; Fields, G.B. Characterization and regulation of MT1-MMP cell surface-associated activity (2019), Chem. Biol. Drug Des., 93, 1251-1264 .
[Fan 2016] Fan, L.; Liu, L.; Zhu, C.; Zhu, Q.; Lu, S.; Liu, P. MT1-MMP inhibits the activity of Bst-2 via their cytoplasmic domains dependent interaction (2016), Int. J. Mol. Sci., 17, 818 .
[Majkowska 2017] Majkowska, I.; Shitomi, Y.; Ito, N.; Gray, N.S.; Itoh, Y. Discoidin domain receptor 2 mediates collagen-induced activation of membrane-type 1 matrix metalloproteinase in human fibroblasts (2017), J. Biol. Chem., 292, 6633-6643 .